Subunit: SORT1
Organism: Homo sapiens

Complexes listed under this subunit:
- NTS x2, SORT1 [PDB; PDB:3f6k, PDB:4po7]
- GRN x2, SORT1 x2 [PDB; PDB:8t8r, PDB:8t8s]
- SORT1-NGFR complex: NGFR, SORT1 [CORUM, Compleat; PMID 14985763]
- SORT1-NGFR-NGFB complex: NGF, NGFR, SORT1 [CORUM, Compleat; PMID 14985763]